Level of organisation: Molecular
Cell type: hepatocyte
Component: process signaling (GO:0023052), object nuclear receptor subfamily 1 group I member 3 (PR:000011398), action decreased
Downstream events: Activation, LXR; peroxisome proliferator activated receptor promoter demethylation

Name: Suppression, Constitutive androstane receptor, NR1I3
Key event 456, AOP-Wiki

Part of:
- NR1I3 (CAR) suppression leading to hepatic steatosis (AOP 58, as molecular initiating event)